col27a1a (ZFIN:ZDB-GENE-100119-1)
GO-CAM causal activity model. Organism: Danio rerio.

Annotated activities:
- col27a1a acts causally upstream of or within skeletal system development [genetic interaction: PMID 20041163]
- col27a1a acts causally upstream of or within notochord morphogenesis [mutant phenotype: PMID 20041163]
- col27a1a acts causally upstream of or within bone mineralization [mutant phenotype: PMID 20041163]